Reaction: Papain-like protease + 1-(4-Aminophenyl)sulfonyl-4,6-dimethylpyrimidin-2-one <-> Enzyme-inhibitor complex (SABIO-RK)

Middle East respiratory syndrome-related coronavirus: enzyme, orf1ab (K4LC41), rep (K9N7C7), 1a (K9N638). Source: Identification and design of novel small molecule inhibitors against MERS-CoV papain-like protease via high-throughput screening and molecular modeling. Version 2 (PMID 30940566).
  Papain-like protease + 1-(4-Aminophenyl)sulfonyl-4,6-dimethylpyrimidin-2-one => Enzyme-inhibitor complex
  1-(4-Aminophenyl)sulfonyl-4,6-dimethylpyrimidin-2-one + Papain-like protease => Enzyme-inhibitor complex
Also curated for: Middle East respiratory syndrome-related coronavirus EC 3.4.22.n14 (PMID 30940566).